# Xanthosine-5'-phosphate:ammonia ligase (AMP-forming)
KEGG reaction R01230

Equation
ATP + Xanthosine 5'-phosphate + Ammonia <=> AMP + Diphosphate + GMP

Compounds
* ATP (C00002, C10H16N5O13P3)
* Diphosphate (C00013, H4P2O7)
* Ammonia (C00014, NH3)
* AMP (C00020, C10H14N5O7P)
* GMP (C00144, C10H14N5O8P)
* Xanthosine 5'-phosphate (C00655, C10H13N4O9P)

Substrate-product pairs
* GMP / Xanthosine 5'-phosphate (RC00204)

Pathways
* Purine metabolism (map00230)
* Metabolic pathways (map01100)
* Nucleotide metabolism (map01232)

Modules
* Guanine ribonucleotide biosynthesis, IMP => GDP,GTP (M00050)

Enzymes
* GMP synthase (glutamine-hydrolysing) (EC 6.3.5.2)

Orthologs
* GMP synthase (glutamine-hydrolysing) (guaA, GMPS, K01951): human GMPS; budding yeast GUA1; Arabidopsis AT1G63660; E. coli guaA

Cross-references
* RHEA: 18304
